histidylserine
Homo sapiens, Comparative Toxicogenomics Database, MeSH C516949

Effects on cell and tissue processes:
- [[Polystyrenes results in increased abundance of Microplastics] which affects metabolic process] which results in increased abundance of histidylserine, in Liver, Epithelial Cells, Cell Line, Transformed (PMID 38065500)
